Uroporphyrinogen decarboxylase (hemE, PA5034); also called UPD, URO-D

Organism: Pseudomonas aeruginosa PAO1
Location: Cytoplasm (Probable)
General function: Involved in uroporphyrinogen decarboxylase activity
Specific function: Catalyzes the decarboxylation of four acetate groups of uroporphyrinogen-III to yield coproporphyrinogen-III

Metabolites
Carbon dioxide; Coproporphyrin III; Coproporphyrinogen I; Coproporphyrinogen III; Hydrogen ion; Uroporphyrinogen I; Uroporphyrinogen III

Gene Ontology
Function: carbon-carbon lyase activity; carboxy-lyase activity; catalytic activity; lyase activity; uroporphyrinogen decarboxylase activity
Process: metabolic process; nitrogen compound metabolic process; porphyrin biosynthetic process; porphyrin metabolic process; tetrapyrrole metabolic process